Equation: (3S)-versiconol acetate + H2O = (S)-versiconol + acetate + H(+)
Left side:
- (3S)-versiconol acetate [(3S)-versiconol acetate(1−)]: CHEBI:72673; formula C20H17O9, charge -1; SMILES CC(=O)OCC[C@H](CO)c1c([O-])cc2c(c1O)C(=O)c1c(O)cc(O)cc1C2=O
- H2O [water]: CHEBI:15377; formula H2O, charge 0; SMILES O
Right side:
- (S)-versiconol [(S)-versiconol(1−)]: CHEBI:77947; formula C18H15O8, charge -1; SMILES O=C1c2cc([O-])cc(O)c2C(=O)c2c1cc(O)c([C@@H](CO)CCO)c2O
- acetate: CHEBI:30089; formula C2H3O2, charge -1; SMILES CC(=O)[O-]
- H(+) [hydron]: CHEBI:15378; formula H, charge 1; SMILES [H+]
Reaction SMILES (left to right): CC(=O)OCC[C@H](CO)C1=C([O-])C=C2C(=O)C3=C(C(=O)C2=C1O)C(O)=CC(O)=C3.[H]O[H]>>O=C1C2=C(C(=O)C3=C1C=C(O)C([C@@H](CO)CCO)=C3O)C(O)=CC([O-])=C2.CC(=O)[O-].[H+]
Status: approved, chemically balanced.

Enzymes curated in Swiss-Prot (3 proteins, 3 organisms):
- Aspergillus parasiticus (strain ATCC 56775 / NRRL 5862 / SRRC 143 / SU-1): aflJ (Q6UEG5; physiological direction left-to-right; experimental; PMID:15184162)
- Aspergillus nidulans (strain FGSC A4 / ATCC 38163 / CBS 112.46 / NRRL 194 / M139) (Emericella nidulans): stcI (Q00675; by similarity)
- Dothistroma septosporum (strain NZE10 / CBS 128990) (Red band needle blight fungus) (Mycosphaerella pini): Est1 (M2YJ38; by similarity)

Literature: PMID:8776851, PMID:15184162

Enzyme classification: EC 3.1.1.94, versiconal hemiacetal acetate esterase
Gene Ontology function: GO:0140397 versiconal hemiacetal acetate esterase activity
Cross-references: MetaCyc RXN-9492; KEGG R10398
Rhea entry RHEA:35719.
